Galnt6 (MGI:MGI:1891640)
Organism: Mus musculus
Type: Gene Ontology causal activity model

Annotated activities:
- Galnt6 has polypeptide N-acetylgalactosaminyltransferase activity [PMID 10464263]